iLF82_1304: Glycine and Serine Metabolism
Organism: Escherichia coli LF82
14 reactions and 14 genes.

1. D-serine dehydrogenase (DSERDHr)
   Nicotinamide adenine dinucleotide phosphate + D-Serine <-> 2-Aminomalonate semialdehyde + H+ + Nicotinamide adenine dinucleotide phosphate - reduced  (cytosol)
   Genes: ydfG

2. L-serine dehydrogenase (LSERDHr), EC 1.1.1.276
   Nicotinamide adenine dinucleotide phosphate + L-Serine <-> 2-Aminomalonate semialdehyde + H+ + Nicotinamide adenine dinucleotide phosphate - reduced  (cytosol)
   Genes: ydfG

3. Glycerate kinase (GLYCK2), EC 2.7.1.31, 2.7.1.165
   ATP + (R)-Glycerate -> D-Glycerate 2-phosphate + ADP + H+  (cytosol)
   Genes: garK

4. N-methyltryptophan oxidase (MTRPOX), EC 1.5.3.2
   N-Methyltryptophan + H2O + O2 -> Formaldehyde + Hydrogen peroxide + L-Tryptophan  (cytosol)
   Genes: solA

5. Phospho-L-serine phosphatase (periplasmic) (PSP_Lpp), EC 3.1.3.3
   H2O + O-Phospho-L-serine -> Phosphate + L-Serine  (periplasm)
   Genes: aphA

6. Sarcosine oxidase (SARCOX), EC 1.5.3.1
   H2O + O2 + Sarcosine -> Formaldehyde + Glycine + Hydrogen peroxide  (cytosol)
   Genes: solA

7. Glycine C-acetyltransferase (GLYAT), EC 2.3.1.29, 2.3.1.37
   Acetyl-CoA + Glycine <-> L-2-Amino-3-oxobutanoate + Coenzyme A  (cytosol)
   Genes: kbl

8. Glycine hydroxymethyltransferase, reversible (GHMT2r), EC 2.1.2.1
   L-Serine + 5,6,7,8-Tetrahydrofolate <-> Glycine + H2O + 5,10-Methylenetetrahydrofolate  (cytosol)
   Genes: glyA

9. D-serine deaminase (SERD_D), EC 4.3.1.18
   D-Serine -> Ammonium + Pyruvate  (cytosol)
   Genes: dsdA

10. L-threonine dehydrogenase (THRD), EC 1.1.1.103
   Nicotinamide adenine dinucleotide + L-Threonine -> L-2-Amino-3-oxobutanoate + H+ + Nicotinamide adenine dinucleotide - reduced  (cytosol)
   Genes: tdh

11. Phosphoglycerate dehydrogenase (PGCD), EC 1.1.1.95
   3-Phospho-D-glycerate + Nicotinamide adenine dinucleotide -> 3-Phosphohydroxypyruvate + H+ + Nicotinamide adenine dinucleotide - reduced  (cytosol)
   Genes: serA

12. Phosphoserine transaminase (PSERT), EC 2.6.1.52
   3-Phosphohydroxypyruvate + L-Glutamate -> 2-Oxoglutarate + O-Phospho-L-serine  (cytosol)
   Genes: serC

13. Phosphoserine phosphatase (L-serine) (PSP_L), EC 3.1.3.3
   H2O + O-Phospho-L-serine -> Phosphate + L-Serine  (cytosol)
   Genes: serB

14. L-serine deaminase (SERD_L), EC 4.3.1.15, 4.3.1.19, 4.3.1.17
   L-Serine -> Ammonium + Pyruvate  (cytosol)
   Genes: sdaB or sdaA or sdaA or tnaA